Receptor: PCDHB16
Organism: Homo sapiens
Protein name: Protocadherin beta-16

Ligands in cell-cell communication lists:
PCDHB16 (Protocadherin beta-16): listed by CellChatDB v2, ConnectomeDB2025; PCDH signalling; cell-cell contact; inferred from the human pair; PMID 35253643, 32694982, 25171406